MNXR182099: phosphatidylserine decarboxylase

Reaction: CO2 (MNXM13) + 1-stearoyl-2-linoleoyl-sn-glycero-3-phosphoethanolamine zwitterion (MNXM32534) = H(+) (MNXM1) + 1-octadecanoyl-2-(9Z,12Z-octadecadienoyl)-sn-glycero-3-phosphoserine (MNXM32536)
Mass and charge balanced.
Compounds:
- CO2 (MNXM13; chebi:16526), CO2, charge 0, SMILES O=C=O
- 1-stearoyl-2-linoleoyl-sn-glycero-3-phosphoethanolamine zwitterion (MNXM32534; chebi:133599), C41H78NO8P, charge 0, SMILES CCCCC/C=C\C/C=C\CCCCCCCC(=O)O[C@H](COC(=O)CCCCCCCCCCCCCCCCC)COP(=O)([O-])OCC[NH3+]
- H(+) (MNXM1; mnx:PROTON), H, charge 1, SMILES [H+]
- 1-octadecanoyl-2-(9Z,12Z-octadecadienoyl)-sn-glycero-3-phosphoserine (MNXM32536; chebi:84466), C42H77NO10P, charge -1, SMILES CCCCC/C=C\C/C=C\CCCCCCCC(=O)O[C@H](COC(=O)CCCCCCCCCCCCCCCCC)COP(=O)([O-])OC[C@H]([NH3+])C(=O)[O-]
EC numbers: 4.1.1.65 (phosphatidylserine decarboxylase)

The same reaction in each source database:
- ModelSEED rxn36965 (phosphatidylserine decarboxylase; PHOSPHASERDECARB-RXN.c.metaexp.CPD-8290_CPD-8337; PS decarboxylase; phosphatidyl-L-serine carboxy-lyase; phosphatidyl-L-serine carboxy-lyase (phosphatidylethanolamine-forming)): H+ + 1-18:0-2-18:2-phosphatidylserine = CO2 + 1-18:0-2-18:2-phosphatidylethanolamine
- ModelSEED rxn36988 (phosphatidylserine decarboxylase; PHOSPHASERDECARB-RXN.m.metaexp.CPD-8290_CPD-8337; PS decarboxylase; phosphatidyl-L-serine carboxy-lyase; phosphatidyl-L-serine carboxy-lyase (phosphatidylethanolamine-forming)): H+ + 1-18:0-2-18:2-phosphatidylserine = CO2 + 1-18:0-2-18:2-phosphatidylethanolamine
